# MT-CO1
Organism: Homo sapiens
Identifier: P00395
Protein name: Cytochrome c oxidase subunit 1

Regulation collected from pathway and interaction resources:
- Small molecules without a cited paper, each acts on MT-CO1: 4033 [CancerDrugsDB]

Intercellular roles and location: intracellular, transmembrane